Fatty acid biosynthetic pathway in E. coli
Absolute quantification of proteins in the fatty acid biosynthetic pathway using protein standard absolute quantification. Hui Tao, et al. Synth Syst Biotechnol. 2016 Sep;1(3):150-157. PMC5640790, F1

The fatty acid biosynthetic pathway in E. coli. There are 14 targeted proteins in the fatty acid biosynthetic pathway in E. coli. Acetyl-CoA is first converted to malonyl-CoA in a reaction catalyzed by acetyl-CoA carboxylase (AccABCD). Subsequently, malonyl-CoA is transformed to ACP by FabD. Enzymes FabH/B/F/G/A/Z/I catalyze subsequent steps. After six additional elongation cycles, the fatty acid chain is released by TesA’.

Possible Homo sapiens genes, matched automatically to the figure's text: ACACA, GPR3, PDP1, DLAT, DLD, PDHA1, PDHA2, PDHB, PDHX, ACACB, MCAT, HSD17B8, ELDR, PIKFYVE, FADD
